Organism: Pseudomonas paraeruginosa (strain DSM 24068 / PA7) (Pseudomonas aeruginosa (strain PA7))

Sub-pathway: UMP from uracil
Step 1 of 1: Uracil phosphoribosyltransferase, gene upp (PSPA7_5295), UniProt A6VC42, EC 2.4.2.9
  UMP + diphosphate = 5-phospho-alpha-D-ribose 1-diphosphate + uracil [RHEA:13017]
  Cofactors: Mg(2+)
  Regulation: Allosterically activated by GTP.
  Evidence for the pathway: by sequence model

Pathway: UMP biosynthesis via salvage pathway (pyrimidine metabolism) in Pseudomonas paraeruginosa (strain DSM 24068 / PA7) (Pseudomonas aeruginosa (strain PA7)).
